A human disease entry

## Genes
- (ORTHYP1) DBH (dopamine beta-hydroxylase)
- (ORTHYP2) CYB561 (cytochrome b561)

## Pathways
- Tyrosine metabolism (hsa00350)

## Networks
- Neuroactive ligand signaling (nt06544)

This disease is Orthostatic hypotension.
KEGG disease H02751
Category: Cardiovascular disease

Orthostatic hypotension (ORTHYP) is caused by an excessive fall of cardiac output or by defective or inadequate vasoconstrictor mechanisms. Characteristic symptoms include lightheadedness, dizziness, and syncope. Orthostatic hypotension is a common clinical problem, but the underlying mechanisms have not been fully delineated. It has been reported that mutations in genes encoding proteins of the catecholamine metabolism are associated with orthostatic hypotension. Catecholamines play an essential role in regulation of vascular tone and blood pressure.

## Subgroups
- Dopamine beta-hydroxylase deficiency

## Classification
- Human diseases in ICD-11 classification > 11 Diseases of the circulatory system > Hypotension > BA21  Orthostatic hypotension
- Pathway-based classification of diseases > Cellular process > nt06544  Neuroactive ligand signaling

## Cross-references
- ICD-11: BA21
- OMIM: 223360 618182

## References
- Kim CH et al. Mutations in the dopamine beta-hydroxylase gene are associated with human norepinephrine deficiency. Am J Med Genet 108:140-7 (2002) PMID:11857564 [ORTHYP1]
- van den Berg MP et al. Mutations in CYB561 Causing a Novel Orthostatic Hypotension Syndrome. Circ Res 122:846-854 (2018) PMID:29343526 [ORTHYP2]
- Fagius J et al. Early-onset hereditary isolated non-neurogenic orthostatic hypotension in a Swedish family. Clin Auton Res 33:421-432 (2023) doi:10.1007/s10286-023-00963-9
- Freeman R et al. Consensus statement on the definition of orthostatic hypotension, neurally mediated syncope and the postural tachycardia syndrome. Clin Auton Res 21:69-72 (2011) doi:10.1007/s10286-011-0119-5
